Plasmalogen Synthesis (SMP0000479, PW000170)

Organism: Homo sapiens
Category: Metabolite Pathway / Metabolic

Description:
Plasmalogens are a class of phospholipids found in animals. Plasmalogens are thought to influence membrane dynamics and fatty acid levels, while also having roles in intracellular signalling and as antioxidants. Plasmalogens consist of a glycerol backbone with an vinyl-ether-linked alkyl chain at the sn-1 position, an ester-linked long-chain fatty acid at the sn-2 position, and a head group attached to the sn-3 position through a phosphodiester linkage. It is the vinyl-ether-linkage that separates plasmalogens from other phospholipids. Plasmalogen biosynthesis begins in the peroxisomes, where the integral membrane protein dihydroxyacetone phosphate acyltransferase (DHAPAT) catalyzes the esterification of the free hydroxyl group of dihydroxyacetone phosphate (DHAP) with a molecule any of long chain acyl CoA. Next, alkyl-DHAP synthase, a peroxisomal enzyme associated with DHAPAT, replaces the fatty acid on the DHAP with a long chain fatty alcohol. The third step of plasmalogen biosynthesis is catalyzed by the enzyme acyl/alkyl-DHAP reductase, which is found in the membrane of both the peroxisome and endoplasmic reticulum (ER). Acyl/alkyl-DHAP reductase uses NADPH as a cofactor to reduce the ketone of the 1-alkyl-DHAP using a classical hydride transfer mechanism. The remainder of plasmalogen synthesis occurs using enzymes in the ER. Lysophosphatidate acyltransferases (LPA-ATs) transfer the acyl component of a polyunsaturated acyl-CoA to the the 1-alkyl-DHAP, creating a 1-alkyl-2-acylglycerol 3-phosphate. The phosphate is then removed by lipid phosphate phosphohydrolase I (PAP-I), and the head group is attached by a choline/ethanolaminephosphotransferase. The majority of plasmalogens have either ethanolamine or choline as a headgroup, although a small amount of serine and inositol-linked ether-phospholipids can also be found. In the final step, the vinyl-ether linkage is created by plasmanylethanolamine desaturase, which catalyzes the formation of a double bond in the alkyl chain of the plasmalogen.

Steps:
1. LPA(18:0e/0:0) + Arachidonyl-CoA => 1-alkyl-2-acylglycerol 3 phosphate(18:0/20:4) + Coenzyme A; enzyme: 1-acyl-sn-glycerol-3-phosphate acyltransferase alpha (AGPAT1); EC 2.3.1.51; in Endoplasmic Reticulum
2. 1-alkyl-2-acylglycerol 3 phosphate(18:0/20:4) + Water => 1-alkyl-2-acylglycerol + Phosphate; enzyme: Lipid phosphate phosphohydrolase 1 (PLPP1); EC 3.1.3.4; in Endoplasmic Reticulum
3. CDP-Ethanolamine + 1-alkyl-2-acylglycerol => Cytidine monophosphate + 1-alkyl-2-acylglycerol 3 phosphoethanolamine(18:0/20:4); enzyme: Choline/ethanolaminephosphotransferase 1 (CEPT1); in Endoplasmic Reticulum
4. Eicosanoyl-CoA + Dihydroxyacetone phosphate => Coenzyme A + DHAP(18:0); enzyme: Dihydroxyacetone phosphate acyltransferase and Alkyldihydroxyacetonephosphate synthase (AGPS, GNPAT); EC 2.3.1.42; in Peroxisome
5. Octadecanol + DHAP(18:0) => Stearic acid + DHAP(18:0e); enzyme: Dihydroxyacetone phosphate acyltransferase and Alkyldihydroxyacetonephosphate synthase (AGPS, GNPAT); EC 2.3.1.42; in Peroxisome
6. Transport: DHAP(18:0e) [Peroxisome] => DHAP(18:0e) [Endoplasmic Reticulum]

Proteins:
Alkyldihydroxyacetonephosphate synthase, peroxisomal (AGPS, O00116); Dihydroxyacetone phosphate acyltransferase (GNPAT, O15228); 1-acyl-sn-glycerol-3-phosphate acyltransferase alpha (AGPAT1, Q99943); Lipid phosphate phosphohydrolase 1 (PLPP1, O14494); Choline/ethanolaminephosphotransferase 1 (CEPT1, Q9Y6K0)

Metabolites:
1-alkyl-2-acylglycerol; 1-alkyl-2-acylglycerol 3 phosphate(18:0/20:4); 1-alkyl-2-acylglycerol 3 phosphoethanolamine(18:0/20:4); Arachidonyl-CoA; CDP-Ethanolamine; Coenzyme A; Cytidine monophosphate; DHAP(18:0); DHAP(18:0e); Dihydroxyacetone phosphate; Eicosanoyl-CoA; LPA(18:0e/0:0); Octadecanol; Phosphate; Stearic acid; Water

References:
PMID 11275267, PMID 17562311, PMID 19519379, PMID 15687349, PMID 15164770, PMID 9459311, PMID 9536089, PMID 11237722, PMID 9187299, PMID 14702039